EC 1.18.1.3: ferredoxin-NAD+ reductase (BRENDA) (part 1 of 2)
Reaction: 2 reduced [2Fe-2S] ferredoxin + NAD+ + H+ = 2 oxidized [2Fe-2S] ferredoxin + NADH
Class: Oxidoreductases > Acting on iron-sulfur proteins as donors > With NAD+ or NADP+ as acceptor
Synonyms: BphA4, FdR, ferredoxin NADPH reductase, ferredoxin-linked NAD reductase, ferredoxin-NAD reductase, ferredoxin-NAD(P)H reductase, ferredoxin-NADH oxidoreductase, ferredoxin-reductase, More, NAD-ferredocinTOL reductase, NAD-ferredoxin reductase, NADH flavodoxin oxidoreductase, NADH-dependent ferredoxin reductase, NADH-ferredoxin oxidoreductase, NADH-ferredoxin reductase, NADH-ferredoxinNAP reductase, NADH2-ferredoxin oxidoreductase, palustrisredoxin reductase, PuR, Red, RedIIA, reductase, ferredoxin, reductase, ferredoxin-nicotinamide adenine dinucleotide, reductase, reduced nicotinamide adenine dinucleotide-ferredoxin, Rnf
MetaCyc pathways: NADPH to cytochrome c oxidase via plastocyanin; octane oxidation; photosynthesis light reactions
BRENDA pathways: octane oxidation; oxidative phosphorylation
KEGG pathways: Fatty acid degradation

Protein:
- Pseudomonas sp. LB400, Pseudomonas sp. NCIB 9816, Clostridium butyricum, Clostridium kluyveri, Clostridium pasteurianum, Methylosinus trichosporium OB3b, Clostridium tyrobutyricum, Clostridium tyrobutyricum CNRZ 510, Acetivibrio thermocellus, Thermoanaerobacter brockii, Clostridium acetobutylicum, Pseudomonas sp., [Butyribacterium] methylotrophicum, Mycobacterium tuberculosis, Mycobacterium sp., Rhodopseudomonas palustris, Rhodopseudomonas palustris CGA009, Acetobacterium woodii, Acetobacterium woodii DSM 103, Acidovorax sp. KKS102, Acidaminococcus fermentans, Acidaminococcus fermentans DSM 20731, Oleidesulfovibrio alaskensis, Oleidesulfovibrio alaskensis G20, Acinetobacter sp., Nocardia farcinica [Broadus 1998, Haigler 1990, Jungermann 1971, Chen 1989, Blusson 1981, Lamed 1980, Petitdemange 1977, Petitdemange 1976, Jungermann 1973, Senda 2000, Shen 1999, Zanno 2005, Sielaff 2005a, Sielaff 2005b, Peng 2007, Hess 2013, Nishizawa 2014, Chowdhury 2016, Wang 2016, Ke 2017]
- NAD-ferredocinTOL reductase component of toluene dioxygenase; Pseudomonas putida [Subramanian 1981]
- NADH-ferredoxin oxidoreductase component of biphenyl 2,3-dioxygenase; Pseudomonas sp. [Broadus 1998]
- NADH-ferredoxinNAP reductase component of naphthalene dioxygenase; Pseudomonas sp. [Haigler 1990]
- Pseudomonas sp., strain KKS102; Acidovorax sp. [Senda 2007]
- activity is present in wild-type strain, alcohol-adapted strain lacks detectable levels of reduced ferredoxin-linked NAD reductase; Thermoanaerobacter thermohydrosulfuricus [Lovitt 1988]
- carAd or fdr gene; Novosphingobium sp., Novosphingobium sp. KA1 [Umeda 2010]
- two different isoforms; Streptomyces coelicolor [Hussain 2003]
- cymA (P95461) (enzyme acts as reductase subunit of p-cymene mono-oxygenase, EC 1.14.15.25); Pseudomonas chlororaphis subsp. aureofaciens [Dutta 2012]
- rnfA (D8GR70); Clostridium ljungdahlii, Clostridium ljungdahlii DSM 13528 [Tremblay 2012]
- xylA (P21394) (enzyme acts as reductase component of xylene monooxygenase, EC 1.18.1.3); Pseudomonas putida [Shaw 1992]
- xylA (P21394) (xylA (P21394): acts with xylene monooxygenase component XylM, cf. EC 1.14.15.26; xylA (P21394): enzyme acts as reductase component of toluene monooxygenase, EC 1.14.15.26); Pseudomonas putida [Suzuki 1991]

Natural substrates and products:
- the enzyme can, depending on cellular conditions, produce or oxidize NADH. NADH-ferredoxin reductase can control the level of NAD+ and NADH in the cell; Clostridium pasteurianum, Clostridium acetobutylicum, Clostridium tyrobutyricum [Petitdemange 1976]
- ferredoxin + NADH -> reduced ferredoxin + NAD+ + H+ (BphA3, a Rieske-type [2Fe-2S] ferredoxin, and BphA4 comprise an electron-transfer system for the multi-component dioxygenase BphA, BphA4 receives two electrons from NADH as a form of hydride and transfers an electron to each of two BphA3 molecules, molecular mechanism of the electron transfer between BphA3 and BphA4, overview); Acidovorax sp. [Senda 2007]
- ferredoxin + NADH -> reduced ferredoxin + NAD+ + H+ (the enzyme is an essential component of the cytochrome P450 systems in Rhodopseudomonas palustris strain CGA009, a model organism with diverse metabolic pathways); Rhodopseudomonas palustris, Rhodopseudomonas palustris CGA009 [Peng 2007]
- flavodoxin hydroquinone + NADH => flavodoxin hydroquinol + NAD+ + H+; Acidaminococcus fermentans, Acidaminococcus fermentans VR4, Acidaminococcus fermentans DSM 20731 [Chowdhury 2016]
- oxidized [2Fe-2S] ferredoxin + NADH -> reduced [2Fe-2S] ferredoxin + NAD+ + H+; Acidaminococcus fermentans, Acidaminococcus fermentans VR4, Acidaminococcus fermentans DSM 20731, Acinetobacter sp., Nocardia farcinica [Chowdhury 2016, Ke 2017]
- oxidized ferredoxin + NADH -> reduced ferredoxin + NAD+; Streptomyces coelicolor [Hussain 2003]
- oxidized ferredoxin + NADH -> reduced ferredoxin + NAD+ (catabolic enzyme); Clostridium pasteurianum, Clostridium butyricum [Jungermann 1973]
- oxidized ferredoxin + NADH -> reduced ferredoxin + NAD+ (essential step in glucose fermentation); Clostridium pasteurianum, Clostridium butyricum, Clostridium kluyveri [Jungermann 1971]
- oxidized ferredoxin + NADH -> reduced ferredoxin + NAD+ (required for activity of CYP101); Mycobacterium tuberculosis [Zanno 2005]
- oxidized ferredoxin + NADH -> reduced ferredoxin + NAD+ (the enzyme couples electron flow from formate dehydrogenase (NAD+ requiring) to ferredoxin); Methylosinus trichosporium OB3b [Chen 1989]
- oxidized ferredoxin + NADH -> reduced ferredoxin + NAD+ (the enzyme is required for the mechanism of CO tolerance by the CO-adapted strain); [Butyribacterium] methylotrophicum [Shen 1999]
- oxidized ferredoxin + NADPH -> reduced ferredoxin + NADP+ (enzyme enhances the level of the active form of CYP105D1); Streptomyces coelicolor [Hussain 2003]
- reduced [2Fe-2S] ferredoxin + NAD+ + H+ -> oxidized [2Fe-2S] ferredoxin + NADH; Acidovorax sp. KKS102, Oleidesulfovibrio alaskensis, Oleidesulfovibrio alaskensis G20 [Nishizawa 2014, Wang 2016]
- reduced ferredoxin + NAD+ <=> oxidized ferredoxin + NADH + H+ (ferredoxin is reduced with CO, catalyzed by the purified acetyl-CoA synthase/CO dehydrogenase. Using CO-reduced ferredoxin, NAD+ reduction is highly specific and strictly dependent on ferredoxin. Electron transport from reduced ferredoxin to NAD+ is coupled to electrogenic Na+ transport, indicating the generation of a sodium ion potential. Vice versa, endergonic ferredoxin reduction with NADH as reductant is possible, but only in the presence of a sodium ion potential, and is accompanied by Na+ efflux out of the vesicles); Acetobacterium woodii, Acetobacterium woodii DSM 103, Acetobacterium woodii DSM 1030 [Hess 2013]

Substrates and products:
- no substrates of enzyme: morpholine, piperidine, pyrrolidine. Morpholine is a substrate of the P450mor system, consisting of enzyme, Fe3S4 ferredoxin and cytochrome P450; Mycobacterium sp. [Sielaff 2005a]
- the enzyme BphA4 is an FAD-containing NADHdependent ferredoxin reductase; Acidovorax sp. [Senda 2007]
- the enzyme also has transhydrogenase activity which transfers electrons and protons from NADH to thionicotinamide adenine dinucleotide phosphate and from NADPH to acetylpyridine adenine dinucleotide; Methylosinus trichosporium OB3b [Chen 1989]
- 2 ferricyanide + NADH -> 2 ferrocyanide + NAD+ + H+; Pseudomonas sp., Pseudomonas sp. LB400, Pseudomonas sp. NCIB 9816, Pseudomonas putida, Mycobacterium sp. [Broadus 1998, Haigler 1990, Subramanian 1981, Sielaff 2005b]
- 2 ferricytochrome c + NADH -> 2 ferrocytochrome c + NAD+ + H+; Pseudomonas sp., Pseudomonas sp. LB400, Pseudomonas sp. NCIB 9816, Pseudomonas putida, Mycobacterium sp. [Broadus 1998, Haigler 1990, Subramanian 1981, Sielaff 2005a, Sielaff 2005b]
- ferredoxin + NADH -> reduced ferredoxin + NAD+ + H+ (electron transport is initiated by a single two-electron transfer from NAD(P)H to FAD to produce fully reduced FADH2, which provides one electron to the iron-sulfur cluster, in most cases a [2Fe2S] cluster, of ferredoxins. These electrons are finally transferred to the terminal oxygenase, mechanism of electron transport, overview); Rhodopseudomonas palustris, Rhodopseudomonas palustris CGA009 [Peng 2007]
- ferricyanide + NADH -> ferrocyanide + NAD+ + H+; Acidovorax sp. KKS102 [Nishizawa 2014]
- ferricytochrome c + NADH <=> ferrocytochrome c + NAD+ + H+; Pseudomonas putida, Mycobacterium sp. [Subramanian 1981, Sielaff 2005b]
- NADH + nitroblue tetrazolium -> NAD+ + reduced nitroblue tetrazolium; Mycobacterium sp. [Sielaff 2005a]
- NADH + oxidized 2,6-dichlorophenolindophenol + H+ -> NAD+ + reduced 2,6-dichlorophenolindophenol; Pseudomonas sp., Pseudomonas sp. LB400, Pseudomonas sp. NCIB 9816, Pseudomonas putida [Broadus 1998, Haigler 1990, Subramanian 1981]
- NADH + oxidized nitro blue tetrazolium + H+ -> NAD+ + reduced nitro blue tetrazolium; Pseudomonas sp., Pseudomonas sp. NCIB 9816, Pseudomonas putida [Broadus 1998, Haigler 1990, Subramanian 1981]
- NADPH + H+ + oxidized 2,6-dichlorophenolindophenol -> NADP+ + reduced 2,6-dichlorophenolindophenol; Pseudomonas sp., Pseudomonas sp. LB400 [Broadus 1998]
- NADPH + oxidized cytochrome c -> NADP+ + reduced cytochrome c (39% of the activity with NADH); Pseudomonas sp., Pseudomonas sp. NCIB 9816 [Haigler 1990]
- oxidized ferredoxin + NADH + H+ <=> reduced ferredoxin + NAD+; Mycobacterium sp. [Sielaff 2005a]
- oxidized ferredoxin + NADH + H+ <=> reduced ferredoxin + NAD+ (endergonic ferredoxin reduction with NADH as reductant is possible, but only in the presence of a membrane potential, and is accompanied by Na+ efflux out of the vesicles); Acetobacterium woodii, Acetobacterium woodii DSM 103, Acetobacterium woodii DSM 1030 [Hess 2013]
- oxidized ferredoxin + NADH -> reduced ferredoxin + NAD+; Pseudomonas putida, Mycobacterium tuberculosis [Subramanian 1981, Zanno 2005]
- oxidized ferredoxin + NADH -> reduced ferredoxin + NAD+ (ferredoxin from Clostridium tyrobutyricum and Clostridium acetobutylicum); Clostridium pasteurianum, Clostridium tyrobutyricum, Clostridium tyrobutyricum CNRZ 510 [Blusson 1981]
- oxidized ferredoxin + NADH <=> reduced ferredoxin + NAD+; Clostridium acetobutylicum, Clostridium pasteurianum, Clostridium tyrobutyricum [Petitdemange 1977, Petitdemange 1976]
- oxidized ferredoxin + NADPH -> reduced ferredoxin + NADP+; Mycobacterium tuberculosis [Zanno 2005]

Cofactors:
- no activity with NADPH; Pseudomonas chlororaphis subsp. aureofaciens [Dutta 2012]
- [2Fe-2S]-center (presence of one [2Fe-2S] center per enzyme molecule); Pseudomonas chlororaphis subsp. aureofaciens [Dutta 2012]
- [2Fe-2S]-center (protein contains 2 mol/mol of non-haem iron and 2 mol/mol of acid-labile sulfide. The electron flow is from NADH to FAD to [2Fe-2S]); Pseudomonas putida [Shaw 1992]
- FAD; Acidaminococcus fermentans [Chowdhury 2016]
- FAD (1 mol of FAD is bound per mol of enzyme); Pseudomonas sp. [Haigler 1990]
- FAD (1 mol/mol enzyme. The electron flow is from NADH to FAD to [2Fe-2S]); Pseudomonas putida [Shaw 1992]
- FAD (1.07 mol/mol of enzyme); Pseudomonas chlororaphis subsp. aureofaciens [Dutta 2012]
- FAD (associated to enzyme, 0.6-0.8 FAD per protein monomer); Mycobacterium tuberculosis [Zanno 2005]
- FAD (can bind one mol of FAD per mol of enzyme, Km: 2.5 nM); Pseudomonas putida [Subramanian 1981]
- FAD (contains 0.89 mol of FAD per mol of enzyme); Pseudomonas sp. [Broadus 1998]
- FAD (dependent on); Rhodopseudomonas palustris [Peng 2007]
- FAD (spectral maxima at 273, 378 and 452 nm, 0.75 mol of FAD per mol of protein); Mycobacterium sp. [Sielaff 2005b]
- Ferredoxin; Novosphingobium sp. [Umeda 2010]
- Ferredoxin (enzyme reduces ferredoxin with the concomitant oxidation of NADH); Pseudomonas putida [Suzuki 1991]
- NAD+; Acidovorax sp. KKS102, Acidaminococcus fermentans, Oleidesulfovibrio alaskensis [Nishizawa 2014, Chowdhury 2016, Wang 2016]
- NADH; Pseudomonas sp., Clostridium pasteurianum, Clostridium butyricum, Clostridium kluyveri, Thermoanaerobacter thermohydrosulfuricus, Pseudomonas putida, Clostridium tyrobutyricum, Acetivibrio thermocellus, Thermoanaerobacter brockii, Clostridium acetobutylicum, Streptomyces coelicolor, Rhodopseudomonas palustris, Novosphingobium sp., Pseudomonas chlororaphis subsp. aureofaciens, Acinetobacter sp., Nocardia farcinica [Broadus 1998, Haigler 1990, Jungermann 1971, Lovitt 1988, Subramanian 1981, Blusson 1981, Lamed 1980, Petitdemange 1977, Petitdemange 1976, Jungermann 1973, Senda 2000, Hussain 2003, Peng 2007, Umeda 2010, Dutta 2012, Ke 2017]
- NADH (electron-transfer component XylA. The electron flow is from NADH to FAD to [2Fe-2S]); Pseudomonas putida [Shaw 1992]
- NADH (enzyme reduces ferredoxin with the concomitant oxidation of NADH); Pseudomonas putida [Suzuki 1991]
- NADH (preferred cofactor); Mycobacterium tuberculosis [Zanno 2005]
- NADH (specific for NADH); Methylosinus trichosporium OB3b [Chen 1989]
- NADH (the CO-adapted strain is a metabolic mutant having higher levels of ferredoxin-NAD+ oxidoreductase activity, which is not inhibited by NADH); [Butyribacterium] methylotrophicum [Shen 1999]
- NADPH; Pseudomonas sp., Streptomyces coelicolor, Acidovorax sp. [Broadus 1998, Hussain 2003, Senda 2007]
- NADPH (39% of the activity with NADH in the reaction with cytochrome c); Pseudomonas sp. [Haigler 1990]
- NADPH (much less effective cofactor than NADH); Mycobacterium tuberculosis [Zanno 2005]

Metals and ions:
- Fe2+ (in an iron-sulfur center); Rhodopseudomonas palustris [Peng 2007]
- Iron (iron-sulfur flavoprotein, protein contains 1.8 gatom of iron and 2.0 gatom of acid-labile sulfur); Pseudomonas sp. [Haigler 1990]
- Li+ (required for activity); Acidaminococcus fermentans [Chowdhury 2016]
- Na+ (required for activity); Acidaminococcus fermentans [Chowdhury 2016]

Activators (+):
- acetyl Co-A (obligate activator); Clostridium acetobutylicum, Clostridium pasteurianum, Clostridium tyrobutyricum [Petitdemange 1977, Petitdemange 1976]

Inhibitors (-):
- 1,10-phenanthroline; Pseudomonas putida [Subramanian 1981]
- 1,10-phenanthroline (10 mM, 30% inhibition); Pseudomonas sp. [Haigler 1990]
- 2,2'-dipyridyl; Pseudomonas putida [Subramanian 1981]
- iodoacetate (10 mM, 50% inhibition); Pseudomonas sp. [Haigler 1990]
- KCl (sharp decrease in activity in presence of up to 50 mM KCl, smaller increase in inhibition above); Mycobacterium sp. [Sielaff 2005a]
- NaCl (sharp decrease in activity in presence of up to 50 mM KCl, smaller increase in inhibition above); Mycobacterium sp. [Sielaff 2005a]
- NADH (competitive inhibitor of ferredoxin-NAD+ reductase activity); Clostridium acetobutylicum, Clostridium pasteurianum [Petitdemange 1977, Petitdemange 1976]
- NADH (competitive inhibitor of ferredoxin-NAD+ reductase activity; in cells growing on pyruvate/acetate NADH does not control enzyme activity); Clostridium tyrobutyricum [Petitdemange 1976]
- NEM (10 mM, 67% inhibition); Pseudomonas sp. [Haigler 1990]
- PCMB; Pseudomonas putida [Subramanian 1981]
- PCMB (0.0005 mM, 94% inhibition); Pseudomonas sp. [Haigler 1990]
- Sodium azide (40 mM, 46% inhibition); Pseudomonas sp. [Haigler 1990]

KM:
- Km-values for transhydrogenase reaction; Methylosinus trichosporium OB3b [Chen 1989]
- 0.0000037 mM for oxidized ferredoxin (recombinant ferredoxin with C-terminal His-tag, pH 8.6); Mycobacterium sp. [Sielaff 2005a]
- 0.0000053 mM for oxidized ferredoxin (wild-type ferredoxin, pH 8.6); Mycobacterium sp. [Sielaff 2005a]
- 0.0000105 mM for oxidized ferredoxin (recombinant ferredoxin with N-terminal His-tag, pH 8.6); Mycobacterium sp. [Sielaff 2005a]
- 0.0014 mM for oxidized [2Fe-2S] ferredoxin (at pH 6.8, temperature not specified in the publication); Acidaminococcus fermentans [Chowdhury 2016]
- 0.002 mM for flavodoxin hydroquinone (at pH 6.8, temperature not specified in the publication); Acidaminococcus fermentans [Chowdhury 2016]
- 0.0046 mM for ferricytochrome c; Pseudomonas putida [Subramanian 1981]
- 0.0105 mM for NADH (reaction with cytochrome c); Pseudomonas putida [Subramanian 1981]
- 0.0344 mM for NADH (pH and temperature not specified in the publication); Acinetobacter sp. [Ke 2017]
- 0.058 mM for NADH (reaction with 2,6-dichlorophenolindophenol); Pseudomonas sp. [Broadus 1998]
- 0.125 mM for NADH; Methylosinus trichosporium OB3b [Chen 1989]
- 0.156 mM for NADPH (reaction with 2,6-dichlorophenolindophenol); Pseudomonas sp. [Broadus 1998]

kcat:
- 4.5 s-1 for ferricytochrome c (pH 8.5, 30°C); Mycobacterium sp. [Sielaff 2005b]
- 60.2 s-1 for ferricyanide (pH 8.5, 30°C); Mycobacterium sp. [Sielaff 2005b]

Specific activity:
- 0.75 µmol/min/mg; Methylosinus trichosporium OB3b [Chen 1989]
- 12.3 µmol/min/mg; Pseudomonas putida [Subramanian 1981]
- 397 µmol/min/mg; Pseudomonas sp. [Haigler 1990]
- 50000 µmol/min/mg (substrate CO-reduced ferredoxin, pH 7.7, 30°C); Acetobacterium woodii [Hess 2013]

Function:
- the ferredoxin-NADH oxidoreductase Red is part of the carbazole 1,9a-dioxygenase. Red and is classified as a class IIA Rieske oxygenase; Novosphingobium sp. [Umeda 2010]
- physiological function (disruption of the Clostridium ljungdahlii rnf operon encoding the proton-translocating ferredoxin:NAD oxidoreductase com plex inhibits autotrophic growth. ATP synthesis, proton gradient, membrane potential, and proton motive force collapse in the Rnf-deficient mutant with H2 as the electron source and CO2 as the electron acceptor. Heterotrophic growth is hindered in the absence of a functional Rnf complex, as ATP synthesis, proton gradient, and proton motive force are significantly reduced with fructose as the electron donor. Growth of the Rnf-deficient mutant is also inhibited when no source of fixed nitrogen is provided); Clostridium ljungdahlii [Tremblay 2012]
- physiological function (the Rnf complex in Desulfovibrio alaskensis functions as a primary proton pump whose activity is important for growth); Oleidesulfovibrio alaskensis [Wang 2016]

Expression:
- up-regulated (expression of subunits CymABM is induced by growth on p-cymene); Pseudomonas chlororaphis subsp. aureofaciens [Dutta 2012]

Localisation:
- membrane; Acetobacterium woodii, Pseudomonas putida, Acidaminococcus fermentans, Oleidesulfovibrio alaskensis [Hess 2013, Suzuki 1991, Chowdhury 2016, Wang 2016]

Subunits:
- BphA3, a Rieske-type [2Fe-2S] ferredoxin, and BphA4 comprise an electron-transfer system for the multi-component dioxygenase BphA; Acidovorax sp. [Senda 2007]
- enzyme interacts functionally with its redox partner, the Fe3S4 protein ferredoxin, and with the Fe2S2 protein adrenodoxin. Ferredoxin requires its specific NADH:ferredoxin reductase from the P450 system for efficient catalytic function; Mycobacterium sp. [Sielaff 2005b]
- x * 38433, calculated, x * 38000, SDS-PAGE; Pseudomonas chlororaphis subsp. aureofaciens [Dutta 2012]
- x * 39800, recombinant His-tagged RedIIA, SDS-PAGE; Novosphingobium sp. [Umeda 2010]
- x * 40000, SDS-PAGE; Pseudomonas putida [Shaw 1992]
- x * 69000, SDS-PAGE, GST-fusion protein, x * 43000, SDS-PAGE, native protein; Mycobacterium tuberculosis [Zanno 2005]
- monomer (1 * 36000, SDS-PAGE); Pseudomonas sp. [Haigler 1990]
- monomer (1 * 42396, calculated, 1 * 50000, SDS-PAGE); Mycobacterium sp. [Sielaff 2005b]
- monomer (1 * 43600, NADH-ferredoxin oxidoreductase component of biphenyl 2,3-dioxygenase, SDS-PAGE); Pseudomonas sp. [Broadus 1998]
- monomer (1 * 46000, SDS-PAGE); Pseudomonas putida [Subramanian 1981]
- monomer (dynamic light scattering of PuR); Rhodopseudomonas palustris [Peng 2007]

Molecular weight:
- 34900 Da (non-denaturing PAGE); Pseudomonas sp. [Haigler 1990]
- 36000 Da (1 * 36000, SDS-PAGE); Pseudomonas sp. [Haigler 1990]
- 36000 Da (gel filtration); Methylosinus trichosporium OB3b [Chen 1989]
- 37000 Da (gel filtration); Pseudomonas sp. [Haigler 1990]
- 39000 Da (gel fitlration); Pseudomonas chlororaphis subsp. aureofaciens [Dutta 2012]
- 39800 Da (x * 39800, recombinant His-tagged RedIIA, SDS-PAGE); Novosphingobium sp. [Umeda 2010]
- 41500 Da (NADH-ferredoxin oxidoreductase component of biphenyl 2,3-dioxygenase, gel filtration); Pseudomonas sp. [Broadus 1998]
- 42000 Da (gel filtration); Pseudomonas putida [Shaw 1992]
- 42396 Da (1 * 42396, calculated, 1 * 50000, SDS-PAGE); Mycobacterium sp. [Sielaff 2005b]
- 43000 Da (x * 69000, SDS-PAGE, GST-fusion protein, x * 43000, SDS-PAGE, native protein); Mycobacterium tuberculosis [Zanno 2005]
- 43600 Da (1 * 43600, NADH-ferredoxin oxidoreductase component of biphenyl 2,3-dioxygenase, SDS-PAGE); Pseudomonas sp. [Broadus 1998]
- 46000 Da (1 * 46000, SDS-PAGE); Pseudomonas putida [Subramanian 1981]
- 46500 Da (gel filtration); Pseudomonas putida [Subramanian 1981]
- 50000 Da (gel filtration); Mycobacterium sp. [Sielaff 2005b]
- 69000 Da (x * 69000, SDS-PAGE, GST-fusion protein, x * 43000, SDS-PAGE, native protein); Mycobacterium tuberculosis [Zanno 2005]

pH optimum:
- 6.6-7.5; Pseudomonas putida [Subramanian 1981]
- 7.2 (reduction of 2,6-dichlorophenolindophenol); Pseudomonas sp. [Broadus 1998]
- 8.4; Pseudomonas chlororaphis subsp. aureofaciens [Dutta 2012]
- 8.8; Mycobacterium sp. [Sielaff 2005a]

Temperature optimum:
- 32 °C (reduction of 2,6-dichlorophenolindophenol); Pseudomonas sp. [Broadus 1998]

Temperature range:
- no activity detected at 5°C or at 55°C. Activity at 50°C is 15.2% of maximal activity; Pseudomonas sp. [Broadus 1998]

Thermal stability:
- 0.5 °C (5 d, 30% loss of activity); Pseudomonas sp. [Haigler 1990]
- 21 °C (room temperature, 8 h, 50% loss of activity); Pseudomonas sp. [Haigler 1990]
- 30 °C (10 min, 42% loss of activity); Pseudomonas chlororaphis subsp. aureofaciens [Dutta 2012]
- 50 °C (10 min, 98% loss of activity); Pseudomonas chlororaphis subsp. aureofaciens [Dutta 2012]

Storage:
- -20°C, 1 month, minimal loss of activity; Pseudomonas sp. [Haigler 1990]
- -20°C, 3 months, little loss of activity; Pseudomonas putida [Subramanian 1981]
- 0-4°C, stable for up to 30 h; Pseudomonas putida [Subramanian 1981]
- 0-5°C, 30% loss of activity after 5 days; Pseudomonas sp. [Haigler 1990]
- 70°C, 50 mM potassium phosphate buffer (pH 7.0), 60% glycerol (v/v), subunit CymA is stable for 1 month; Pseudomonas chlororaphis subsp. aureofaciens [Dutta 2012]

Crystal structure:
- ferredoxin reductase component of biphenyl dioxygenase; Pseudomonas sp. [Senda 2000]
- purified recombinant BphA4 in complex with BphA3, anaerobic crystallization is essential to crystallize the productive complex between oxidized BphA3 and NADH-reduced BphA4, sitting-drop vapour-diffusion method, 26.4 mg/ml BphA4 in 50 mM potassium phosphate buffer, pH 7.0, is reduced with 20 mM NADH for 5 min at 4°C, and mixed with oxidized BphA3 at a concentration of 17.5 mg/ml, mixing of 0.9 ml of each of the protein and reservoir solutions, and equilibration against 500 ml reservoir solution, containing 0.2 M ammonium acetate, 0.1 M sodium citrate, pH 5.6, 30% w/v PEG 4000, 20°C, X-ray diffraction structure determination and analysis at 1.9 A resolution; Acidovorax sp. [Senda 2007]
- purified recombinant enzyme, hanging-drop vapour-diffusion method, 0.001 ml of protein solution with 20mg/ml protein in 20 mM HEPES, pH 7.0, and 0.001 ml reservoir solution, containing 100 mM HEPES, pH 7.0-7.2, 16-18% w/v PEG 10 000 at 18°C, are mixed and equilibrated against 200 ml reservoir solution, 70 mM sodium cacodylate pH 6.5, 0.98 M sodium acetate, 30% v/v glycerol are best for cryoprotection, X-ray diffraction structure determination and analysis at 2.2 A resolution, molecular replacement using the putidaredoxin reductase structure, overview; Rhodopseudomonas palustris [Peng 2007]
- recombinant His-tagged RedIIA from KA1, hanging-drop vapour-diffusion, 5°C, method using PEG 4000, X-ray diffraction structure determination and analysis at 1.58 A resolution, modelling; Novosphingobium sp. [Umeda 2010]

Cloning:
- both isoforms expressed in Escherichia coli BL21 StarTM (DE3) and Streptomyces lividans together with CYP105D1 from Streptomyces griseus; Streptomyces coelicolor [Hussain 2003]
- expressed in Escherichia coli JM109 cells; Acidovorax sp. KKS102 [Nishizawa 2014]
- expressed in Escherichia coli MV1304 as GST-fusion protein; Mycobacterium tuberculosis [Zanno 2005]
- gene carAd or fdr, from genomic DNA, expression of His-tagged Red in Escherichia coli strain BL21(DE3); Novosphingobium sp. [Umeda 2010]
- overexpression of BphA4 in Escherichia coli JM109 cells; Acidovorax sp. [Senda 2007]
- overexpression of PuR in Escherichia coli strain BL21(DE3) using the tandem tac promoters in the pCWori+ vector; Rhodopseudomonas palustris [Peng 2007]

References:
[Broadus 1998] Broadus, R.M.; Haddock, J.D. Purification and characterization of the NADH:ferredoxinBPH oxidoreductase component of biphenyl 2,3-dioxygenase from Pseudomonas sp. strain LB400 (1998), Arch. Microbiol., 170, 106-112.
[Haigler 1990] Haigler, B.E.; Gibson, D.T. Purification and properties of NADH-ferredoxinNAP reductase, a component of naphthalene dioxygenase from Pseudomonas sp. strain NCIB 9816 (1990), J. Bacteriol., 172, 457-464.
[Jungermann 1971] Jungermann, K.; Leimenstoll, G.; Rupprecht, E.; Thauer, R.K. Demonstration of NADH-ferredoxin reductase in two saccharolytic Clostridia (1971), Arch. Mikrobiol., 80, 370-372.
[Chen 1989] Chen, Y.P.; Yoch, D.C. Isolation, characterization, and biological activity of ferredoxin-NAD+ reductase from the methane oxidizer Methylosinus trichosporium OB3b (1989), J. Bacteriol., 171, 5012-5016.
[Lovitt 1988] Lovitt, R.W.; Shen, G.J.; Zeikus, J.G. Ethanol production by thermophilic bacteria: biochemical basis for ethanol and hydrogen tolerance in Clostridium thermohydrosulfuricum (1988), J. Bacteriol., 170, 2809-2815.
[Subramanian 1981] Subramanian, V.; Liu, T.N.; Yeh, W.K.; Narro, M.; Gibson, D.T. Purification and properties of NADH-ferredoxinTOL reductase. A component of toluene dioxygenase from Pseudomonas putida (1981), J. Biol. Chem., 256, 2723-2730.
[Blusson 1981] Blusson, H.; Petitdemange, H.; Gay, R. A new, fast, and sensitive assay for NADH-ferredoxin oxidoreductase detection in clostridia (1981), Anal. Biochem., 110, 176-181.
[Lamed 1980] Lamed, R.; Zeikus, J.G. Ethanol production by thermophilic bacteria: relationship between fermentation product yields of and catabolic enzyme activities in Clostridium thermocellum and Thermoanaerobium brockii (1980), J. Bacteriol., 144, 569-578.
[Petitdemange 1977] Petitdemange, H.; Cherrier, C.; Bengone, J.M.; Gay, R. Study of the NADH and NADPH-ferredoxin oxidoreductase activities in Clostridium acetobutylicum (1977), Can. J. Microbiol., 23, 152-160.
[Petitdemange 1976] Petitdemange, H.; Cherrier, C.; Raval, G.; Gay, R. Regulation of the NADH and NADPH-ferredoxin oxidoreductases in clostridia of the butyric group (1976), Biochim. Biophys. Acta, 421, 334-347.
[Jungermann 1973] Jungermann, K.; Thauer, R.K.; Leimenstoll, G.; Decker, K. Function of reduced pyridine nucleotide-ferredoxin oxidoreductases in saccharolytic Clostridia (1973), Biochim. Biophys. Acta, 305, 268-280.
[Senda 2000] Senda, T.; Yamada, T.; Sakurai, N.; Kubota, M.; Nishizaki, T.; Masai, E.; Fukuda, M.; Mitsui, Y. Crystal structure of NADH-dependent ferredoxin reductase component in biphenyl dioxygenase (2000), J. Mol. Biol., 304, 397-410.
[Shen 1999] Shen, G.J.; Shieh, J.S.; Grethlein, A.J.; Jain, M.K.; Zeikus, J.G. Biochemical basis for carbon monoxide tolerance and butanol production by Butyribacterium methylotrophicum (1999), Appl. Microbiol. Biotechnol., 51, 827-832.
[Zanno 2005] Zanno, A.; Kwiatkowski, N.; Vaz, A.D.; Guardiola-Diaz, H.M. MT FdR: a ferredoxin reductase from M. tuberculosis that couples to MT CYP51 (2005), Biochim. Biophys. Acta, 1707, 157-169.
[Hussain 2003] Hussain, H.A.; Ward, J.M. Ferredoxin reductase enhances heterologously expressed cytochrome CYP105D1 in Escherichia coli and Streptomyces lividans (2003), ENZYME MICROB. TECHNOL., 32, 790-800.
[Sielaff 2005a] Sielaff, B.; Andreesen, J.R. Kinetic and binding studies with purified recombinant proteins ferredoxin reductase, ferredoxin and cytochrome P450 comprising the morpholine mono-oxygenase from Mycobacterium sp. strain HE5 (2005), FEBS J., 272, 1148-1159.
[Sielaff 2005b] Sielaff, B.; Andreesen, J.R. Analysis of the nearly identical morpholine monooxygenase-encoding mor genes from different Mycobacterium strains and characterization of the specific NADH: ferredoxin oxidoreductase of this cytochrome P450 system (2005), Microbiology, 151, 2593-2603.
[Peng 2007] Peng, Y.; Xu, F.; Bell, S.G.; Wong, L.L.; Rao, Z. Crystallization and preliminary X-ray diffraction studies of a ferredoxin reductase from Rhodopseudomonas palustris CGA009 (2007), Acta Crystallogr. Sect. F, 63, 422-425.
[Senda 2007] Senda, M.; Kishigami, S.; Kimura, S.; Senda, T. Crystallization and preliminary X-ray analysis of the electron-transfer complex of Rieske-type [2Fe-2S] ferredoxin and NADH-dependent ferredoxin reductase derived from Acidovorax sp. strain KKS102 (2007), Acta Crystallogr. Sect. F, 63, 520-523.
[Umeda 2010] Umeda, T.; Katsuki, J.; Ashikawa, Y.; Usami, Y.; Inoue, K.; Noguchi, H.; Fujimoto, Z.; Yamane, H.; Nojiri, H. Crystallization and preliminary X-ray diffraction studies of a ferredoxin reductase component of carbazole 1,9a-dioxygenase from Novosphingobium sp. KA1 (2010), Acta Crystallogr. Sect. F, 66, 712-714.
[Hess 2013] Hess, V.; Schuchmann, K.; Müller, V. The ferredoxin: NAD+ oxidoreductase (Rnf) from the acetogen Acetobacterium woodii requires Na+ and is reversibly coupled to the membrane potential (2013), J. Biol. Chem., 288, 31496-31502.
[Tremblay 2012] Tremblay, P.L.; Zhang, T.; Dar, S.A.; Leang, C.; Lovley, D.R. The Rnf complex of Clostridium ljungdahlii is a proton-translocating ferredoxin:NAD+ oxidoreductase essential for autotrophic growth (2012), mBio, 4, e00406.
[Nishizawa 2014] Nishizawa, A.; Harada, A.; Senda, M.; Tachihara, Y.; Muramatsu, D.; Kishigami, S.; Mori, S.; Sugiyama, K.; Senda, T.; Kimura, S. Complete pyridine-nucleotide-specific conversion of an NADH-dependent ferredoxin reductase (2014), Biochem. J., 462, 257-265 .
[Shaw 1992] Shaw, J.; Harayama, S. Purification and characterisation of the NADH acceptor reductase component of xylene monooxygenase encoded by the TOL plasmid pWWO of Pseudomonas putida mt-2 (1992), Eur. J. Biochem., 209, 51-61 .
[Suzuki 1991] Suzuki, M.; Hayakawa, T.; Shaw, J.; Rekik, M.; Harayama, S. Primary structure of xylene monooxygenase Similarities to and differences from the alkane hydroxylation system (1991), J. Bacteriol., 173, 1690-1695 .
[Chowdhury 2016] Chowdhury, N.P.; Klomann, K.; Seubert, A.; Buckel, W. Reduction of flavodoxin by electron bifurcation and sodium ion-dependent reoxidation by NAD+ catalyzed by ferredoxin-NAD+ reductase (Rnf) (2016), J. Biol. Chem., 291, 11993-12002 .
[Wang 2016] Wang, L.; Bradstock, P.; Li, C.; McInerney, M.J.; Krumholz, L.R. The role of Rnf in ion gradient formation in Desulfovibrio alaskensis (2016), PeerJ, 4, e1919 .
[Dutta 2012] Dutta, T.; Dutta, A.; Chakraborty, J.; Sarkar, J.; Pal Chowdhury, P.; Gunsalus, I. Purification and properties of reductase of the three-component p-cymene methyl hydroxylase from Pseudomonas chlororaphis subsp. aureofaciens (2012), Process Biochem., 47, 1263-1267 .
[Ke 2017] Ke, X.; Ding, G.; Ma, B.; Liu, Z.; Zhang, J.; Zheng, Y. Characterization of a novel CYP51 from Rhodococcus triatomae and its NADH-ferredoxin reductase-coupled application in lanosterol 14alpha-demethylation (2017), Process Biochem., 62, 59-68 .